Ortholog: Caeruleovirus DNA methyltransferase
KEGG ortholog K27910
